Alyref (MGI:MGI:1341044)
Organism: Mus musculus
Type: Gene Ontology causal activity model

Annotated activities:
- Alyref has RNA binding [PMID 10786854]
- Alyref has single-stranded DNA binding [PMID 10786854]
Other statements:
- Alyref (located in nucleus) [PMID 10786854]